# Basal body;Nucleoplasm
Organism: Homo sapiens
Source: HPA subcellular, main location

Members (3):
1. EVC, KATNIP, SSNA1